2-[(3S)-3-carboxy-3-(dimethylamino)propyl]-L-histidyl-[translation elongation factor 2] (cpd41831) in ModelSEED biochemistry

Formed in:
- S-Adenosyl-L-methionine + 2-[(3S)-3-carboxy-3-(methylamino)propyl]-L-histidyl-[translation elongation factor 2] <=> S-Adenosyl-homocysteine + H+ + 2-[(3S)-3-carboxy-3-(dimethylamino)propyl]-L-histidyl-[translation elongation factor 2] (rxn50505)
Consumed in:
- S-Adenosyl-L-methionine + 2-[(3S)-3-carboxy-3-(dimethylamino)propyl]-L-histidyl-[translation elongation factor 2] <=> S-Adenosyl-homocysteine + H+ + diphthine-[translation elongation factor 2] (rxn50506)